EC 4.1.1.39: ribulose-bisphosphate carboxylase (BRENDA) (part 7 of 12)
Reaction: 2 3-phospho-D-glycerate + 2 H+ = D-ribulose 1,5-bisphosphate + CO2 + H2O

Jiang, H.; Tang, N.; Zheng, J.; Chen, L. Antagonistic actions of boron against inhibitory effects of aluminum toxicity on growth, CO2 assimilation, ribulose-1,5-bisphosphate carboxylase/oxygenase, and photosynthetic electron transport probed by the JIP-test, of Citrus grandis seedling (2009), BMC Plant Biol., 9, 102.
Organisms: Citrus maxima
Substrates and products: D-Ribulose 1,5-bisphosphate + CO2 -> ?
Metals and ions: Mg2+
Activators (+): ATP
Function: physiological function (Citrus grandis seedlings are irrigated for 18 weeks with nutrient solution containing different boron levels and two Al levels. Boron has little effect on plant growth, root, stem and leaf Al, leaf chlorophyll, CO2 assimilation and Rubisco)
Source tissue: seedling
pH optimum: 8 (assay at)
Names used: Ribulose 1,5-bisphosphate carboxylase/oxygenase; Rubisco

Witzel, F.; Goetze, J.; Ebenhoeh, O. Slow deactivation of ribulose 1,5-bisphosphate carboxylase/oxygenase elucidated by mathematical models (2010), FEBS J., 277, 931-950.
Organisms: Galdieria sulphuraria, Griffithsia monilis, Nicotiana tabacum, Phaeodactylum tricornutum, Rhodospirillum rubrum, Synechococcus sp.
Substrates and products: D-Ribulose 1,5-bisphosphate + CO2 -> ? [Nicotiana tabacum, Galdieria sulphuraria, Rhodospirillum rubrum, Synechococcus sp., Phaeodactylum tricornutum, Griffithsia monilis]; D-ribulose 1,5-bisphosphate + O2 -> ? [Nicotiana tabacum, Galdieria sulphuraria, Rhodospirillum rubrum, Synechococcus sp., Phaeodactylum tricornutum, Griffithsia monilis]
KM: 0.0033 mM for CO2 [Galdieria sulphuraria]; 0.0039 mM for D-ribulose 1,5-bisphosphate [Rhodospirillum rubrum]; 0.0093 mM for CO2 [Griffithsia monilis]; 0.0107 mM for CO2 [Nicotiana tabacum]; 0.018 mM for D-ribulose 1,5-bisphosphate [Nicotiana tabacum]; 0.0279 mM for CO2 [Phaeodactylum tricornutum]; 0.044 mM for D-ribulose 1,5-bisphosphate [Griffithsia monilis]; 0.054 mM for D-ribulose 1,5-bisphosphate [Synechococcus sp.]; 0.056 mM for D-ribulose 1,5-bisphosphate [Phaeodactylum tricornutum]; 0.067 mM for CO2 [Rhodospirillum rubrum]; 0.092 mM for D-ribulose 1,5-bisphosphate [Galdieria sulphuraria]; 0.17 mM for O2 [Rhodospirillum rubrum]; 0.284 mM for CO2 [Synechococcus sp.]; 0.295 mM for O2 [Nicotiana tabacum]; 0.374 mM for O2 [Galdieria sulphuraria]; 0.467 mM for O2 [Phaeodactylum tricornutum]; 0.529 mM for O2 [Synechococcus sp.]; 0.89 mM for O2 [Griffithsia monilis]
kcat: 1.2 s-1 for D-ribulose 1,5-bisphosphate (cosubstrate: CO2) [Galdieria sulphuraria]; 1.2 s-1 for CO2 (cosubstrate: D-ribulose 1,5-bisphosphate) [Galdieria sulphuraria]; 2.6 s-1 for D-ribulose 1,5-bisphosphate (cosubstrate: CO2) [Griffithsia monilis]; 2.6 s-1 for CO2 (cosubstrate: D-ribulose 1,5-bisphosphate) [Griffithsia monilis]; 3.4 s-1 for D-ribulose 1,5-bisphosphate (co substrate: CO2) [Nicotiana tabacum]; 3.4 s-1 for D-ribulose 1,5-bisphosphate (cosubstrate: CO2) [Phaeodactylum tricornutum]; 3.4 s-1 for CO2 (cosubstrate: D-ribulose 1,5-bisphosphate) [Nicotiana tabacum, Phaeodactylum tricornutum]; 4.2 s-1 for D-ribulose 1,5-bisphosphate (cosubstrate: CO2) [Rhodospirillum rubrum]; 4.2 s-1 for CO2 (cosubstrate: D-ribulose 1,5-bisphosphate) [Rhodospirillum rubrum]; 13.9 s-1 for D-ribulose 1,5-bisphosphate (cosubstrate: CO2) [Synechococcus sp.]; 13.9 s-1 for CO2 (cosubstrate: D-ribulose 1,5-bisphosphate) [Synechococcus sp.]
Names used: Ribulose 1,5-bisphosphate carboxylase/oxygenase [Nicotiana tabacum, Galdieria sulphuraria, Rhodospirillum rubrum, Synechococcus sp., Phaeodactylum tricornutum, Griffithsia monilis]; Rubisco [Nicotiana tabacum, Galdieria sulphuraria, Rhodospirillum rubrum, Synechococcus sp., Phaeodactylum tricornutum, Griffithsia monilis]

Joshi, G.S.; Romagnoli, S.; Verberkmoes, N.C.; Hettich, R.L.; Pelletier, D.; Tabita, F.R. Differential accumulation of form I RubisCO in Rhodopseudomonas palustris CGA010 under Photoheterotrophic growth conditions with reduced carbon sources (2009), J. Bacteriol., 191, 4243-4250.
Organisms: Rhodopseudomonas palustris
Protein: CGA010 cells
Function: metabolism (photoheterotrophic growth on benzoate in the presence of low levels of bicarbonate obligately require synthesis of form I RubisCO and that the transcriptional regulator protein CbbR plays an essential role)
Expression: immunoblots show that the increase in RubisCO activity levels grown on benzoate with a low level of added bicarbonate is due to a specific increase in the amount of form I RubisCO (CbbLS) and not in the amount of form II RubisCO, which is constitutively expressed; up-regulated (total RubisCO activity levels are significantly higher (5 to 7fold higher) in wild-type (CGA010) cells grown on benzoate with a low level of added bicarbonate. Immunoblots show that the increase in RubisCO activity levels is due to a specific increase in the amount of form I RubisCO and not in the amount of form II RubisCO (CbbM), which is constitutively expressed)
Names used: form I RubisCO; Form II Rubisco

Genkov, T.; Spreitzer, R.J. Highly conserved small subunit residues influence rubisco large subunit catalysis (2009), J. Biol. Chem., 284, 30105-30112.
Organisms: Chlamydomonas reinhardtii
Substrates and products: D-Ribulose 1,5-bisphosphate + CO2 -> ?; D-ribulose 1,5-bisphosphate + O2 -> ?
KM: 0.03 mM for CO2 (mutant Y32A); 0.031 mM for CO2 (wild-type); 0.033 mM for CO2 (mutant P79A); 0.043 mM for CO2 (mutant F81A); 0.046 mM for CO2 (mutant W73A); 0.053 mM for CO2 (mutant L78A); 0.064 mM for CO2 (mutant E43A); 0.383 mM for O2 (mutant Y32A); 0.527 mM for O2 (wild-type); 0.529 mM for O2 (mutant P79A); 0.974 mM for O2 (mutant L78A); 1.008 mM for O2 (mutant F81A); 1.159 mM for O2 (mutant W73A); 1.624 mM for O2 (mutant E43A)
Variants: E43A (mutant restores photosynthetic growth to the rbcS knock-out strain, mutant causes decreases in CO2/O2 specificity, Km (CO2) increased compared to wild-type, Km (O2) highly increased compared to wild-type); E92A (mutant restores photosynthetic growth to the rbcS knock-out strain, mutant shows a phenotype comparable to wild-type); F81A (mutant restores photosynthetic growth to the rbcS knock-out strain, Km (CO2) increased compared to wild-type, Km (O2) highly increased compared to wild-type); L18A (mutant restores photosynthetic growth to the rbcS knock-out strain, mutant affects holoenzyme stability); L78A (mutant restores photosynthetic growth to the rbcS knock-out strain, Km (CO2) increased compared to wild-type, Km (O2) highly increased compared to wild-type); P19A (mutant restores photosynthetic growth to the rbcS knock-out strain, mutant shows a phenotype comparable to wild-type); P79A (mutant restores photosynthetic growth to the rbcS knock-out strain, Km (CO2) equal to wild-type, Km (O2) increased compared to wild-type); S16A (mutant restores photosynthetic growth to the rbcS knock-out strain, mutant shows a phenotype comparable to wild-type); W73A (mutant restores photosynthetic growth to the rbcS knock-out strain, Km (CO2) increased compared to wild-type, Km (O2) highly increased compared to wild-type); Y32A (mutant restores photosynthetic growth to the rbcS knock-out strain, mutant causes decreases in CO2/O2 specificity, Km (CO2) equal to wild-type, Km (O2) decreased compared to wild-type)
Temperature optimum: 25 °C (assay at)
Crystal structure: analysis of the 1.4-A X-ray crystal structure of Chlamydomonas Rubisco reveal that all but one (Glu-92) of the conserved residues are in contact with large subunits and cluster near the amino- or carboxyl-terminal ends of large subunit alpha-helix 8, which is a structural element of the alpha/beta-barrel active site. Small subunit residues Glu-43 and Trp-73 identify a possible structural connection between active site alpha-helix 8 and the highly variable small subunit loop between beta-strands A and B, which can also influence Rubisco CO2/O2 specificity
Cloning: expressed in Escherichia coli as a His-tagged fusion protein
Names used: rbcS1; Ribulose 1,5-bisphosphate carboxylase/oxygenase; Rubisco

Alonso, H.; Blayney, M.J.; Beck, J.L.; Whitney, S.M. Substrate-induced assembly of Methanococcoides burtonii D-ribulose-1,5-bisphosphate carboxylase/oxygenase dimers into decamers (2009), J. Biol. Chem., 284, 33876-33882.
Organisms: Methanococcoides burtonii
Substrates and products: D-Ribulose 1,5-bisphosphate + CO2 -> ?; D-ribulose 1,5-bisphosphate + O2 -> ?
Metals and ions: Ca2+ (inhibits activity and promotes pentamer formation); Co2+ (inhibits activity and promotes pentamer formation); Mg2+
Inhibitors (-): 2-carboxy-D-arabinitol 1,5-bisphosphate
Ki: 0.0078 mM for 2-carboxy-D-arabinitol 1,5-bisphosphate
KM: 0.00013 mM for D-ribulose 1,5-bisphosphate (pentamer); 0.13 mM for CO2 (pentamer); 2.5 mM for O2 (pentamer)
kcat: 0.8 s-1 for D-ribulose 1,5-bisphosphate (pH 8.0, for both dimer and pentamer); 4 s-1 for D-ribulose 1,5-bisphosphate (pH 6.0, for both dimer and pentamer)
Subunits: dimer (2 * 52857, nondenaturing PAGE analysis, MbR assembles into functional dimers when expressed in Escherichia coli. The catalytic properties of the dimer and the pentamer of MbR are indistinguishable); pentamer (assembly into pentamers of L2 (L10) occurs when expressed in tobacco chloroplasts or Escherichia coli producing RuBP. In vitro analyses indicate that the sequential assembly of L2 into L10 occurs without chaperone involvement and is stimulated by protein rearrangements associated with either the binding of substrate RuBP, the tight binding transition state analog carboxyarabinitol-1,5-bisphosphate, or inhibitory divalent metal ions within the active site)
Molecular weight: 52857 Da (2 * 52857, nondenaturing PAGE analysis, MbR assembles into functional dimers when expressed in Escherichia coli. The catalytic properties of the dimer and the pentamer of MbR are indistinguishable); 52860 Da (monomer, nano ESI-MS); 105700 Da (dimer, nano ESI-MS)
pH optimum: 7 (assay at)
Temperature optimum: 25 °C (assay at, pretreatment at 45°C for 10 min); 55 °C (for both dimer and pentamer)
Cloning: expressed in Escherichia coli as a His-tagged fusion protein and in tobacco chloroplasts
Purification: using metal affinity chromatography
Names used: MbR; Rubisco

Carmo-Silva, A.E.; Keys, A.J.; Andralojc, P.J.; Powers, S.J.; Arrabaca, M.C.; Parry, M.A. Rubisco activities, properties, and regulation in three different C4 grasses under drought (2010), J. Exp. Bot., 61, 2355-2366.
Organisms: Cynodon dactylon, Paspalum dilatatum, Zoysia japonica
Protein: B0B766 (fragment) [Cynodon dactylon]; B0B744 (fragment) [Paspalum dilatatum]; B0B758 (fragment) [Zoysia japonica]
Substrates and products: D-Ribulose 1,5-bisphosphate + CO2 -> ? [Paspalum dilatatum, Cynodon dactylon, Zoysia japonica]; D-ribulose 1,5-bisphosphate + O2 -> ? [Paspalum dilatatum, Cynodon dactylon, Zoysia japonica]
Inhibitors (-): 2-carboxyarabinitol-1-phosphate (the inhibitor from darkened leaves of Zoysia japonica is identified as 2-carboxyarabinitol-1-phosphate. Consistent with the presence of 2-carboxyarabinitol-1-phosphate, the total activity of Rubisco is decreased after 12 h darkness in Zoysia japonica) [Zoysia japonica]
KM: 0.00185 mM for CO2 (Vmax carboxylation: 3.78 micromol/min/mg) [Zoysia japonica]; 0.0021 mM for CO2 (Vmax carboxylation: 3.41 micromol/min/mg) [Cynodon dactylon]; 0.0109 mM for CO2 (Vmax carboxylation: 2.54 micromol/min/mg) [Paspalum dilatatum]; 0.019 mM for CO2 (Vmax carboxylation: 3.11 micromol/min/mg) [Paspalum dilatatum]; 0.341 mM for O2 (Vmax oxygenation: 0.79 micromol/min/mg) [Paspalum dilatatum]; 0.402 mM for O2 (Vmax oxygenation: 0.73 micromol/min/mg) [Cynodon dactylon]; 0.403 mM for O2 (Vmax oxygenation: 0.98 micromol/min/mg) [Zoysia japonica]; 0.415 mM for O2 (Vmax oxygenation: 0.71 micromol/min/mg) [Paspalum dilatatum]
Specific activity: 1.73 µmol/min/mg (light, control) [Cynodon dactylon]; 1.74 µmol/min/mg (dark, control) [Zoysia japonica]; 1.74 µmol/min/mg (dark, drought stress) [Zoysia japonica]; 1.79 µmol/min/mg (light, drought stress) [Cynodon dactylon]; 1.81 µmol/min/mg (dark, drought stress) [Cynodon dactylon]; 1.83 µmol/min/mg (dark, control) [Cynodon dactylon]; 1.96 µmol/min/mg (dark, drought stress) [Paspalum dilatatum]; 2.03 µmol/min/mg (dark, control) [Paspalum dilatatum]; 2.11 µmol/min/mg (light, control) [Paspalum dilatatum]; 2.14 µmol/min/mg (light, drought stress) [Paspalum dilatatum]; 2.36 µmol/min/mg (light, control) [Zoysia japonica]; 2.39 µmol/min/mg (light, drought stress) [Zoysia japonica]
Function: physiological function (Rubisco initial and total activities decrease slightly with water deficit, but maximal activity and Rubisco quantity remain unchanged, consistent with commonly observed drought effects. No significant differences in Rubisco total activities are observed between the light and dark-adapted leaves of Paspalum dilatatum and Cynodon dactylon and therefore no evidence is shown of a bound inhibitor for these two species. In neither light nor dark is there evidence of an increase in tight-binding inhibitor with drought stress) [Paspalum dilatatum, Cynodon dactylon]; physiological function (Rubisco initial and total activities decrease slightly with water deficit, but maximal activity and Rubisco quantity remain unchanged, consistent with commonly observed drought effects. Significant differences in Rubisco total activities are observed between the light and dark-adapted leaves of Zoysia japonica. The total activities of Rubisco in dark-adapted leaves of this species (after the 12 h dark period) are 74% of the total activities in leaves harvested in the light, meaning that inhibitors are bound to 26% of the catalytic sites in the dark. This result is independent of water deficit) [Zoysia japonica]
Source tissue: leaf [Paspalum dilatatum, Cynodon dactylon, Zoysia japonica]
pH optimum: 8.2 (assay at) [Paspalum dilatatum, Cynodon dactylon, Zoysia japonica]
Temperature optimum: 25 °C (assay at) [Paspalum dilatatum, Cynodon dactylon, Zoysia japonica]
Names used: Ribulose 1,5-bisphosphate carboxylase/oxygenase [Paspalum dilatatum, Cynodon dactylon, Zoysia japonica]; Rubisco [Paspalum dilatatum, Cynodon dactylon, Zoysia japonica]

Huang, X.; Bie, Z. Cinnamic acid-inhibited ribulose-1,5-bisphosphate carboxylase activity is mediated through decreased spermine and changes in the ratio of polyamines in cowpea (2010), J. Plant Physiol., 167, 47-53.
Organisms: Vigna unguiculata
Substrates and products: D-Ribulose 1,5-bisphosphate + CO2 -> ?
Metals and ions: Mg2+
Inhibitors (-): Cinnamic acid (inhibits RuBPC activity by decreasing the levels of endogenous free and perchloric acid soluble conjugated spermine, as well as the PAs ((spermidine + spermine) /putrescine) ratio)
Source tissue: leaf
pH optimum: 7.8 (assay at)
Names used: RuBPC

Katam, R.; Basha, S.M.; Suravajhala, P.; Pechan, T. Analysis of Peanut Leaf Proteome (2010), J. Proteome Res., 9, 2236-2254.
Organisms: Arachis hypogaea
Source tissue: leaf
Application: molecular biology (proteome analysis of peanut leaf is conducted using two-dimensional gel electrophoresis in combination with sequence identification using MALDI/TOF. A master leaf polypeptide profile is generated based on the consistently expressed protein pattern. Proteins present in 205 spots are identified, including RuBisCO)
Names used: Ribulose 1,5-bisphosphate carboxylase/oxygenase; Rubisco

Martin, K.C.; Bruhn, D.; Lovelock, C.E.; Feller, I.C.; Evans, J.R.; Ball, M.C. Nitrogen fertilization enhances water-use efficiency in a saline environment (2010), Plant Cell Environ., 33, 344-357.
Organisms: Avicennia marina
Protein: rbcL (Q6JX17)
Function: physiological function (constraints on water uptake in a saline environment can be overcome to some extent with N-fertilization by increased investment of nitrogen in Rubisco and a decrease in the water cost of carbon gain at the leaf level)
Source tissue: leaf
Names used: Rubisco

Cousins, A.B.; Ghannoum, O.; Von Caemmerer, S.; Badger, M.R. Simultaneous determination of Rubisco carboxylase and oxygenase kinetic parameters in Triticum aestivum and Zea mays using membrane inlet mass spectrometry (2010), Plant Cell Environ., 33, 444-452.
Organisms: Triticum aestivum, Zea mays
Substrates and products: D-Ribulose 1,5-bisphosphate + CO2 -> ? [Triticum aestivum, Zea mays]; D-ribulose 1,5-bisphosphate + O2 -> ? [Triticum aestivum, Zea mays]
Metals and ions: Mg2+ [Triticum aestivum, Zea mays]
KM: 0.0097 mM for CO2 (Km (CO2): 0.291 mbar, V (oxygenation) max/V (carboxylation) max: 0.22, pH 7.95, 25°C) [Triticum aestivum]; 0.0162 mM for CO2 (Km (CO2): 0.485 mbar, V (oxygenation) max/V (carboxylation) max: 0.11, pH 7.95, 25°C) [Zea mays]; 0.183 mM for O2 (Km (CO2): 0.146 mbar, pH 7.95, 25°C) [Zea mays]; 0.244 mM for O2 (Km (CO2): 0.194 mbar, pH 7.95, 25°C) [Triticum aestivum]
kcat: 0.49 s-1 for O2 [Zea mays]; 0.83 s-1 for O2 [Triticum aestivum]; 3.8 s-1 for CO2 [Triticum aestivum]; 4.7 s-1 for CO2 [Zea mays]
Source tissue: leaf [Triticum aestivum, Zea mays]
pH optimum: 7.95 (assay at) [Triticum aestivum, Zea mays]
Temperature optimum: 25 °C (assay at) [Triticum aestivum, Zea mays]
Purification: using a Econo-Pac 10DG desalting column and filtration [Triticum aestivum, Zea mays]
Application: molecular biology (a membrane inlet mass spectrometer method is developed that simultaneously determines the rate of Rubisco carboxylation (vc) and oxygenation (vo) and the CO2 and O2 concentrations) [Triticum aestivum]; molecular biology (a membrane inlet mass spectrometer method is developped that simultaneously determines the rate of Rubisco carboxylation (vc) and oxygenation (vo) and the CO2 and O2 concentrations) [Zea mays]
Names used: Ribulose 1,5-bisphosphate carboxylase/oxygenase [Triticum aestivum, Zea mays]; Rubisco [Triticum aestivum, Zea mays]

Lilley, R.M.; Ralph, P.J.; Larkum, A.W. The Determination of Activity of the Enzyme Rubisco in Cell Extracts of the Dinoflagellate Alga Symbiodinium sp. by Manganese Chemiluminescence and its Response to Short-term Thermal Stress of the Alga (2010), Plant Cell Environ., 33, 995-1004.
Organisms: Symbiodinium sp.
Protein: rbcL (Q41406)
Substrates and products: D-Ribulose 1,5-bisphosphate + CO2 -> ?
Metals and ions: Mn2+
pH optimum: 8.1 (assay at)
Temperature optimum: 20.7 °C (assay at)
Thermal stability: -80 °C (the activity of fast-frozen cell extracts is stable at -80°C and, after thawing and storage on ice, remain stable for up to 1 h before declining non-linearly); 36 °C (after pre-treatment of Symbiodinium cell cultures in darkness at temperatures above 30°C, the extracted Rubisco activities decrease, with almost complete loss of activity above 36°C)
Storage: -80°C, the activity of fast-frozen cell extracts is stable at -80°C and, after thawing and storage on ice, remain stable for up to 1 h before declining non-linearly
Purification: crude cell extracts bind [14C]2-carboxy-D-arabitinol 1,5-bisphosphate (CABP) to a high molecular mass fraction and CABP-Rubisco is separated by gel filtration chromatography
Application: molecular biology (a continuous assay for Rubisco activity in crude cell extracts using the Mn2+ chemiluminescence of Rubisco oxygenase is described)
Names used: Ribulose 1,5-bisphosphate carboxylase/oxygenase; Rubisco

Johnson, X.; Wostrikoff, K.; Finazzi, G.; Kuras, R.; Schwarz, C.; Bujaldon, S.; Nickelsen, J.; Stern, D.B.; Wollman, F.A.; Vallon, O. MRL1, a conserved Pentatricopeptide repeat protein, is required for stabilization of rbcL mRNA in Chlamydomonas and Arabidopsis (2010), Plant Cell, 22, 234-248.
Organisms: Chlamydomonas reinhardtii
Function: physiological function (accumulation of the rbcL mRNA at a posttranscriptional stage is controlled by MRL1, a pentatricopeptide repeat protein and. Hence, ribulose-1,5-bisphosphate carboxylase/oxygenase (Rubisco) biogenesis is also controlled by MRL1. The mrl1 mutant transcribes rbcL normally, but the mRNA is unstable)
Names used: Ribulose 1,5-bisphosphate carboxylase/oxygenase; Rubisco

Whitney, S.M.; Kane, H.J.; Houtz, R.L.; Sharwood, R.E. Rubisco oligomers composed of linked small and large subunits assemble in tobacco plastids and have higher affinities for CO2 and O2 (2009), Plant Physiol., 149, 1887-1895.
Organisms: Nicotiana tabacum
Substrates and products: D-ribulose 1,5-bisphosphate + CO2 + H2O -> 2 3-phospho-D-glycerate
KM: 0.0095 mM for CO2 (ANtS40L Rubisco oligomer complex, using soluble leaf protein extract); 0.0102 mM for CO2 (rubisco oligomer (S40L)16 composed of linked small and large subunits, measured using fractions 7 and 8 following Superdex 200 HR purification); 0.0106 mM for CO2 (rubisco oligomer (S40L)8 composed of linked small and large subunits, measured using fractions 7 and 8 following Superdex 200 HR purification); 0.0118 mM for CO2 (wild-type, measured using fractions 12 and 13 following Superdex 200 HR purification); 0.0122 mM for CO2 (wild-type, using soluble leaf protein extract); 0.112 mM for O2 (ANtS40L Rubisco oligomer complex, using soluble leaf protein extract); 0.203 mM for CO2 (wild-type, using soluble leaf protein extract)
kcat: 0.42 s-1 for O2 (ANtS40L Rubisco oligomer complex, using soluble leaf protein extract); 0.65 s-1 for CO2 (wild-type, using soluble leaf protein extract); 2.9 s-1 for CO2 (ANtS40L Rubisco oligomer complex, using soluble leaf protein extract); 2.9 s-1 for CO2 (rubisco oligomer (S40L)8 composed of linked small and large subunits, measured using fractions 7 and 8 following Superdex 200 HR purification); 3.1 s-1 for CO2 (rubisco oligomer (S40L)16 composed of linked small and large subunits, measured using fractions 7 and 8 following Superdex 200 HR purification); 3.1 s-1 for CO2 (wild-type, using soluble leaf protein extract); 3.3 s-1 for CO2 (wild-type, measured using fractions 12 and 13 following Superdex 200 HR purification)
Variants: the S and L subunits of Rubisco are linked together using a flexible 40-amino acid tether. By replacing the rbcL in tobacco plastids with an artificial gene coding for a S40L fusion peptide, the fusions readily assemble into catalytic (S40L)8 and (S40L)16 oligomers that are devoid of unlinked S subunits. While there is little or no change in CO2/O2 specificity or carboxylation rate of the Rubisco oligomers, their Kms for CO2 and O2 are reduced 10% to 20% and 45%, respectively. In young maturing leaves of the plastome transformants (ANtS40L), the S40L-Rubisco levels are approximately 20% that of wild-type controls despite turnover of the S40L-Rubisco oligomers being only slightly enhanced relative to wild-type
Subunits: hexadecamer (wild-type enzyme is an assembly of eight plastid-encoded large (L) and eight nucleus-encoded small (S) subunits froming a hexadecameric (L8S8) enzyme)
Cloning: expressed in Escherichia coli
Purification: using Q-sepharose anion exchange chromatography and gel filtration
Names used: Ribulose 1,5-bisphosphate carboxylase/oxygenase; Rubisco

Yin, Z.; Meng, F.; Song, H.; Wang, X.; Xu, X.; Yu, D. Expression quantitative trait loci analysis of two genes encoding rubisco activase in soybean (2010), Plant Physiol., 152, 1625-1637.
Organisms: Glycine max
Expression: the expression level of GmRCAalpha (isoform of Rubisco activase) shows a positive correlation with that of GmRCAbeta (Rubisco activase isoform) with Rubisco initial activity
Source tissue: leaf
Temperature optimum: 25 °C (assay at)
Names used: Ribulose 1,5-bisphosphate carboxylase/oxygenase; Rubisco

Xia, X.J.; Huang, L.F.; Zhou, Y.H.; Mao, W.H.; Shi, K.; Wu, J.X.; Asami, T.; Chen, Z.; Yu, J.Q. Brassinosteroids promote photosynthesis and growth by enhancing activation of Rubisco and expression of photosynthetic genes in Cucumis sativus (2009), Planta, 230, 1185-1196.
Organisms: Cucumis sativus
Substrates and products: D-Ribulose 1,5-bisphosphate + CO2 -> ?
Metals and ions: Mg2+
Activators (+): 24-epibrassinolide (24-epibrassinolide has a positive effect on the activation of Rubisco based on increased maximum Rubisco carboxylation rates (Vc,max), total Rubisco activity and, to a greater extent, initial Rubisco activity)
Expression: down-regulated (Northern and Western blotting demonstrate that brassinazole downregulates the expressions of rbcL, rbcS); up-regulated (Northern and Western blotting demonstrate that 24-epibrassinolide upregulates the expression of rbcL, rbcS)
Source tissue: leaf
pH optimum: 7.5 (assay at)
Names used: rbcL; rbcS; Ribulose 1,5-bisphosphate carboxylase/oxygenase; Rubisco

Raunser, S.; Magnani, R.; Huang, Z.; Houtz, R.L.; Trievel, R.C.; Penczek, P.A.; Walz, T. Rubisco in complex with Rubisco large subunit methyltransferase (2009), Proc. Natl. Acad. Sci. USA, 106, 3160-3165.
Organisms: Nicotiana tabacum, Spinacia oleracea
Natural substrates and products: Rubisco is in complex with Pisum sativum Rubisco large subunit methyltransferase (responsible for the formation of trimethyl-lysine-14 in the large subunit of Rubisco) [Spinacia oleracea, Nicotiana tabacum]
Source tissue: leaf [Spinacia oleracea, Nicotiana tabacum]
Crystal structure: cryoelectron microscopy is used to produce an 11-A density map of the Rubisco-Rubisco large subunit methyltransferase (RLSMT) complex. The atomic model of the complex, obtained by fitting crystal structures of Rubisco and Rubisco large subunit methyltransferase into the density map, shows that the extensive contact regions between the 2 proteins are mainly mediated by hydrophobic residues and leucine-rich repeats [Spinacia oleracea, Nicotiana tabacum]
Names used: Ribulose 1,5-bisphosphate carboxylase/oxygenase [Spinacia oleracea, Nicotiana tabacum]; Rubisco [Spinacia oleracea, Nicotiana tabacum]

Abat, J.K.; Deswal, R. Differential modulation of S-nitrosoproteome of Brassica juncea by low temperature: change in S-nitrosylation of Rubisco is responsible for the inactivation of its carboxylase activity (2009), Proteomics, 9, 4368-4380.
Organisms: Brassica juncea
Protein: rbcL (Q6Y9Y8) (rbcL (Q6Y9Y8): Ribulose bisphosphate carboxylase large chain; rbcL (Q6Y9Y8): Rubisco small subunit)
Substrates and products: D-Ribulose 1,5-bisphosphate + CO2 -> ?
Metals and ions: Mg2+
Source tissue: seed
Post-translational modification: nitrosylation (both the subunits (Ribulose bisphosphate carboxylase large chain and Rubisco small subunit) of Rubisco show an increase as well as a decrease in nitrosylation by low-temperature. Inactivation of Rubisco carboxylase by low temperature is well documented but the mechanism is not known. It is shown that low temperature-induced S-nitrosylation is responsible for significant (40%) inactivation of Rubisco)
Molecular weight: 20270 Da (mass spectroscopy); 48850 Da (mass spectroscopy)
pH optimum: 8 (assay at)
Names used: Ribulose bisphosphate carboxylase large chain; Rubisco small subunit

Hozain, M.I.; Salvucci, M.E.; Fokar, M.; Holaday, A.S. The differential response of photosynthesis to high temperature for a boreal and temperate Populus species relates to differences in Rubisco activation and Rubisco activase properties (2010), Tree Physiol., 30, 32-44.
Organisms: Populus balsamifera, Populus deltoides
Substrates and products: D-Ribulose 1,5-bisphosphate + CO2 -> ? [Populus deltoides, Populus balsamifera]
Metals and ions: Mg2+ [Populus deltoides, Populus balsamifera]
Function: physiological function (Populus deltoides exhibits a higher photosynthetic assimilation at 33-40°C compared to that for Populus balsamifera. This is due to a higher activation state of Rubisco and correlated with a higher ATPase activity of Rubisco activase in Populus deltoides) [Populus deltoides]; physiological function (Populus deltoides exhibits a higher photosynthetic assimilation at 3340 °C compared to that for Populus balsamifera. This is due to a higher activation state of Rubisco and correlated with a higher ATPase activity of Rubisco activase in Populus deltoides) [Populus balsamifera]
Source tissue: leaf [Populus deltoides, Populus balsamifera]
pH optimum: 8 (assay at) [Populus deltoides, Populus balsamifera]
Temperature optimum: 25 °C (assay at) [Populus deltoides, Populus balsamifera]
Temperature range: 27-40 °C (a significant reduction in the activation state of Rubisco occurs for Populus deltoides and Populus balsamifera as leaf temperature increases from 27 to 40 °C. A greater reduction occurs for Populus balsamifera Rubisco, such that its activation state is 10% points less than that for Populus deltoides Rubisco at 36 and 40 °C) [Populus balsamifera]; 27-40 °C (a significant reduction in the activation state of Rubisco occurs for Populus deltoides and Populus balsamifera as leaf temperature increases from 27 to 40°C. A greater reduction occurs for Populus balsamifera Rubisco, such that its activation state is 10% points less than that for Populus deltoides Rubisco at 36 and 40°C) [Populus deltoides]
Names used: Ribulose 1,5-bisphosphate carboxylase/oxygenase [Populus deltoides, Populus balsamifera]; Rubisco [Populus deltoides, Populus balsamifera]

Hao, J.; Liu, L.; Yu, Y.; Zhou, R. The influence of HCO3-, K+ and HSO3- on RUBISCO large-subunit (rbcL) and small-subunit (rbcS) genes expression (2011), Afr. J. Agricult. Res., 6, 2280-2284.
Organisms: Cucumis sativus
Expression: up-regulated (mRNA content of rbcL and rbcS in the leaves is increased and the carboxylation activity of RUBISCO is also improved, while the content of RUBISCO has decreased after spraying treatment with HCO3-, K+, and HSO3- in watersoluble fluid)
Source tissue: leaf
Names used: rbcL (large-subunit of RUBISCO); rbcS (small-subunit of RUBISCO); ribulose-1,5-bisphosphate carboxylase/oxygenase; Rubisco

Nakano, T.; Ashida, H.; Mizohata, E.; Matsumura, H.; Yokota, A. An evolutionally conserved Lys122 is essential for function in Rhodospirillum rubrum bona fide RuBisCO and Bacillus subtilis RuBisCO-like protein (2010), Biochem. Biophys. Res. Commun., 392, 212-216.
Organisms: Rhodospirillum rubrum
Substrates and products: D-ribulose 1,5-bisphosphate + CO2 + H2O -> 3-phospho-D-glycerate
Activators (+): NaHCO3 (RuBisCO is activated in the presence of 40 mM NaHCO3)
KM: 0.03 mM for D-ribulose 1,5-bisphosphate (wild type enzyme, in CO2- and O2-free 200 mM Bicine-NaOH buffer (pH 8.0) containing 20 mM MgCl2, at 25°C); 0.0567 mM for D-ribulose 1,5-bisphosphate (mutant enzyme K122R, in CO2- and O2-free 200 mM Bicine-NaOH buffer (pH 8.0) containing 20 mM MgCl2, at 25°C); 0.128 mM for CO2 (wild type enzyme, in CO2- and O2-free 200 mM Bicine-NaOH buffer (pH 8.0) containing 20 mM MgCl2, at 25°C); 0.256 mM for CO2 (mutant enzyme K122R, in CO2- and O2-free 200 mM Bicine-NaOH buffer (pH 8.0) containing 20 mM MgCl2, at 25°C)
kcat: 3 s-1 for CO2 (mutant enzyme K122R, in CO2- and O2-free 200 mM Bicine-NaOH buffer (pH 8.0) containing 20 mM MgCl2, at 25°C); 3 s-1 for D-ribulose 1,5-bisphosphate (mutant enzyme K122R, in CO2- and O2-free 200 mM Bicine-NaOH buffer (pH 8.0) containing 20 mM MgCl2, at 25°C); 5 s-1 for CO2 (wild type enzyme, in CO2- and O2-free 200 mM Bicine-NaOH buffer (pH 8.0) containing 20 mM MgCl2, at 25°C); 5 s-1 for D-ribulose 1,5-bisphosphate (wild type enzyme, in CO2- and O2-free 200 mM Bicine-NaOH buffer (pH 8.0) containing 20 mM MgCl2, at 25°C)
kcat/KM: 12 mM-1 s-1 for CO2 (mutant enzyme K122R, in CO2- and O2-free 200 mM Bicine-NaOH buffer (pH 8.0) containing 20 mM MgCl2, at 25°C); 39 mM-1 s-1 for CO2 (wild type enzyme, in CO2- and O2-free 200 mM Bicine-NaOH buffer (pH 8.0) containing 20 mM MgCl2, at 25°C); 54 mM-1 s-1 for D-ribulose 1,5-bisphosphate (mutant enzyme K122R, in CO2- and O2-free 200 mM Bicine-NaOH buffer (pH 8.0) containing 20 mM MgCl2, at 25°C); 160 mM-1 s-1 for D-ribulose 1,5-bisphosphate (wild type enzyme, in CO2- and O2-free 200 mM Bicine-NaOH buffer (pH 8.0) containing 20 mM MgCl2, at 25°C)
Variants: K122E (the mutant is almost inactive (0.8% activity compared to the wild type enzyme)); K122M (the mutant is almost inactive (0.2% activity compared to the wild type enzyme)); K122R (the mutant with 69% activity compared to the wild type enzyme has a 40% decrease in kcat for carboxylase activity, a 2fold increase in Km for CO2, and a 1.9fold increase in Km for D-ribulose 1,5-bisphosphate)
Purification: His-bind resin column chromatography
Names used: ribulose-1,5-bisphosphate carboxylase/oxygenase; Rubisco